Type: synthetic organic

Targets:
1. DP1 receptor [PTGDR] (antagonist; pKi 5.8; human; PMID 10634944)
2. EP1 receptor [Ptger1] (antagonist; pKi 5.9; rat; PMID 9537820)
3. EP1 receptor [PTGER1] (antagonist; pKi 5.9-6.0; human; PMID 10634944, 11999132)
4. EP2 receptor [Ptger2] (antagonist; pKi 6.5; mouse; PMID 9313928)
5. EP2 receptor [PTGER2] (antagonist; pKi 5.9; human; PMID 10634944)
6. EP2 receptor [Ptger2] (antagonist; pKi 6.3; rat; PMID 9537820)
7. EP3 receptor [PTGER3] (antagonist; pKi 5.8; human; EP3-III isoform; PMID 10634944)

Ligand: AH6809